Left side:
- 1-O-(9Z-octadecyl)-3-(9Z-octadecenoyl)-glycerol [1-(9Z-octadecyl)-3-oleoylglycerol]: CHEBI:197429; formula C39H74O4, charge 0; SMILES CCCCCCCC/C=C\CCCCCCCCOCC(O)COC(=O)CCCCCCC/C=C\CCCCCCCC
- (9Z)-octadecenoyl-CoA [oleoyl-CoA(4−)]: CHEBI:57387; formula C39H64N7O17P3S, charge -4; SMILES CCCCCCCC/C=C\CCCCCCCC(=O)SCCNC(=O)CCNC(=O)[C@H](O)C(C)(C)COP(=O)([O-])OP(=O)([O-])OC[C@H]1O[C@@H](n2cnc3c(N)ncnc32)[C@H](O)[C@@H]1OP(=O)([O-])[O-]
Right side:
- 1-O-(9Z-octadecenyl)-2,3-di-(9Z-octadecenoyl)glycerol [1-[(9Z)-octadecenyl]-2,3-dioleoylglycerol]: CHEBI:138735; formula C57H106O5, charge 0; SMILES CCCCCCCC/C=C\CCCCCCCCOCC(COC(=O)CCCCCCC/C=C\CCCCCCCC)OC(=O)CCCCCCC/C=C\CCCCCCCC
- CoA [coenzyme A(4−)]: CHEBI:57287; formula C21H32N7O16P3S, charge -4; SMILES CC(C)(COP(=O)([O-])OP(=O)([O-])OC[C@H]1O[C@@H](n2cnc3c(N)ncnc32)[C@H](O)[C@@H]1OP(=O)([O-])[O-])[C@@H](O)C(=O)NCCC(=O)NCCS
Reaction SMILES (left to right): CCCCCCCC/C=C\CCCCCCCCOCC(O)COC(=O)CCCCCCC/C=C\CCCCCCCC.CCCCCCCC/C=C\CCCCCCCC(=O)SCCNC(=O)CCNC(=O)[C@H](O)C(C)(C)COP(=O)([O-])OP(=O)([O-])OC[C@H]1O[C@@H](N2C=NC3=C2N=CN=C3N)[C@H](O)[C@@H]1OP(=O)([O-])[O-]>>CCCCCCCC/C=C\CCCCCCCCOCC(COC(=O)CCCCCCC/C=C\CCCCCCCC)OC(=O)CCCCCCC/C=C\CCCCCCCC.CC(C)(COP(=O)([O-])OP(=O)([O-])OC[C@H]1O[C@@H](N2C=NC3=C2N=CN=C3N)[C@H](O)[C@@H]1OP(=O)([O-])[O-])[C@@H](O)C(=O)NCCC(=O)NCCS
Status: approved, chemically balanced.

Enzymes curated in Swiss-Prot (9 proteins, 6 organisms):
- Homo sapiens (Human): DGAT1, Diacylglycerol O-acyltransferase 1 (O75907; physiological direction left-to-right; experimental; PMID:28420705); MOGAT2, 2-acylglycerol O-acyltransferase 2 (Q3SYC2; physiological direction left-to-right; experimental; PMID:28420705); MOGAT3, 2-acylglycerol O-acyltransferase 3 (Q86VF5; physiological direction left-to-right; experimental; PMID:28420705)
- Bos taurus (Bovine): DGAT1, Diacylglycerol O-acyltransferase 1 (Q8MK44; physiological direction left-to-right; by similarity)
- Chlorocebus aethiops (Green monkey) (Cercopithecus aethiops): DGAT1, Diacylglycerol O-acyltransferase 1 (Q9GMF1; physiological direction left-to-right; by similarity)
- Dictyostelium discoideum (Social amoeba): dgat1, Diacylglycerol O-acyltransferase 1 (Q55BH9; physiological direction left-to-right; by similarity)
- Mus musculus (Mouse): Mogat2, 2-acylglycerol O-acyltransferase 2 (Q80W94; physiological direction left-to-right; by similarity); Dgat1, Diacylglycerol O-acyltransferase 1 (Q9Z2A7; physiological direction left-to-right; by similarity)
- Rattus norvegicus (Rat): Dgat1, Diacylglycerol O-acyltransferase 1 (Q9ERM3; physiological direction left-to-right; by similarity)

Literature: PMID:28420705

These participants make up RHEA:55344: 1-O-(9Z-octadecyl)-3-(9Z-octadecenoyl)-glycerol + (9Z)-octadecenoyl-CoA = 1-O-(9Z-octadecenyl)-2,3-di-(9Z-octadecenoyl)glycerol + CoA
